Curated chemical-gene interactions, Comparative Toxicogenomics Database
Organism: organism not stated

The compound results in decreased activity of protein:
- PARP1 (PMID 14769338)
- PARP2 (PMID 21417348)

Effects on cell and tissue processes:
- the compound results in increased negative regulation of NAD+ ADP-ribosyltransferase activity (PMID 28322340)

Compound: 3,4-dihydro-5-(4-(1-piperidinyl)butoxy)-1(2H)-isoquinolinone (MeSH C108729)
